Text mining of the figure suggests these Homo sapiens genes: TLR4, ARID2, LATS1, LATS2, MST1, NF2, HHIP, SMO

Caption: Emerging signaling pathways in hepatocellular carcinoma. Chromatin remodelling: Deacetylation (Ac) of histones within the nucleosomes by HDACs results in DNA condensation, restricting transcriptional activation. On the other hand, chromatin remodelling complexes, including ARID1/2, lead to transcriptional activation by facilitating access for the transcription machinery through nucleosome restructuring. Notch signaling: Binding of protein ligands to the extracellular domain of NOTCH receptors (NOTCH-R) induces photolytic cleavage of the receptor, releasing its intracellular domain (NOTCH-ICD), which then enters the nucleus and modifies expression of its target genes (e.g., HES, HEY, and SOX9). Hedgehog (Hh) signaling: In the presence of Hh ligands, PTCH releases its inhibitory effect on SMO, which is in a complex with COS-2 and FU, allowing the nuclear translocation of the transcription factor GLI. Hippo signaling: Upon stimulation, the upstream regulators of hippo pathway (e.g., FAT, NF2, and FDM6) activate the kinase complexes MST1/2-SVA1 and Lats1/2-Mob1, resulting in phosphorylation of the transcription factor YAP and preventing its nuclear translocation. Lymphotoxins and microbiota: The recognition of microbial ligands (LPS/PAMPs) by TLKRs (e.g., TLK4) on the hepatic stellate cells leads to activation of NF-kβ signaling and the consequent production of proinflammatory molecules, including cytokines and TNF-α.
Paper: Emerging Signaling Pathways in Hepatocellular Carcinoma. Agrin Moeini, et al. Liver Cancer. 2012 Sep;1(2):83-93. PMC3747540, F1
Pathway figure: Emerging signaling pathways in hepatocellular carcinoma
